Curated chemical-gene interactions, Comparative Toxicogenomics Database
Organism: Rattus norvegicus

The compound results in increased expression of mRNA:
- Dnmt3a, Dnmt3b, Mbd2, Mbd4 (PMID 22109888)

The compound results in decreased methylation of promoter:
- Hmgn5, Pde4d (PMID 22109888)

The compound results in increased methylation of promoter:
- Hpcal1 (PMID 22109888)

Interactions in context:
- [Testosterone co-treated with Estradiol] affects the reaction [the compound results in increased expression of DNMT3A mRNA] (PMID 22109888)
- [Testosterone co-treated with Estradiol] affects the reaction [the compound results in increased expression of DNMT3B mRNA] (PMID 22109888)
- [the compound results in decreased methylation of HMGN5 promoter] which results in increased expression of HMGN5 mRNA (PMID 22109888, 22109888)
- [the compound results in increased methylation of HPCAL1 promoter] which results in decreased expression of HPCAL1 mRNA (PMID 22109888, 22109888)
- [Testosterone co-treated with Estradiol] affects the reaction [the compound results in increased methylation of HPCAL1 promoter] (PMID 22109888)
- [[Testosterone co-treated with Estradiol] affects the reaction [the compound results in increased methylation of HPCAL1 promoter]] which affects the expression of HPCAL1 protein (PMID 22109888, 22109888)
- [Testosterone co-treated with Estradiol] promotes the reaction [the compound results in increased expression of MBD2 mRNA] (PMID 22109888)
- [the compound results in decreased methylation of PDE4D promoter] which results in increased expression of PDE4D (PMID 22109888)

Compound: estradiol-17 beta-benzoate (MeSH C010452)
